EC 3.4.21.80: streptogrisin A

Other names: pronase enzyme A; SGPA; Streptomyces protease A
Class: Hydrolases (EC 3.-.-.-) > Acting on peptide bonds (peptidases) (EC 3.4.-.-) > Serine endopeptidases (EC 3.4.21.-)
Reaction catalysed:
- Hydrolysis of proteins with specificity similar to chymotrypsin
Comments:
- Not inhibited by Tos-Phe-CH2Cl or ovomucoid.
- Belongs to peptidase family S1E.

Swiss-Prot proteins (1 in 1 organisms):
- Streptomyces griseus: sprA (P00776)
